# 13-hydroxylupinine O-tigloyltransferase
KEGG ortholog K13610
Symbol: HMT
EC: 2.3.1.93

Reactions catalysed
2-Methylbut-2-enoyl-CoA + 13-Hydroxylupanine <=> CoA + 13-(2-Methylcrotonoyl)oxylupanine (R04205)

Pathways
Tropane, piperidine and pyridine alkaloid biosynthesis (map00960)

Functional classification
Enzymes > 2. Transferases > 2.3  Acyltransferases > 2.3.1  Transferring groups other than aminoacyl groups > 2.3.1.93  13-hydroxylupanine O-tigloyltransferase

Cross-references
GO: 0047203

References
Okada T et al. Molecular characterization of a novel quinolizidine alkaloid O-tigloyltransferase: cDNA cloning, catalytic activity of recombinant protein and expression analysis in Lupinus plants. Plant Cell Physiol 46:233-44 (2005) doi:10.1093/pcp/pci021
